Organism: Vibrio sp. (strain 2693)

Sub-pathway: L-arginine from L-ornithine and carbamoyl phosphate
Step 1 of 3: Ornithine carbamoyltransferase, gene argF, UniProt P96172, EC 2.1.3.3
  carbamoyl phosphate + L-ornithine = L-citrulline + phosphate + H(+) [RHEA:19513]
  Location: Cytoplasm

Pathway: L-arginine biosynthesis (amino-acid biosynthesis) in Vibrio sp. (strain 2693).
